Organism: Pseudomonas syringae pv. tomato (strain ATCC BAA-871 / DC3000)

Sub-pathway: 7,8-dihydroneopterin triphosphate from GTP
Step 1 of 1: GTP cyclohydrolase 1 1, gene folE1 (PSPTO_1182), UniProt Q887V1, EC 3.5.4.16
  GTP + H2O = 7,8-dihydroneopterin 3'-triphosphate + formate + H(+) [RHEA:17473]
  Evidence for the pathway: by sequence model
Step 1 of 1: GTP cyclohydrolase 1 2, gene folE2 (PSPTO_2035), UniProt Q884Q3, EC 3.5.4.16
  GTP + H2O = 7,8-dihydroneopterin 3'-triphosphate + formate + H(+) [RHEA:17473]
  Evidence for the pathway: by sequence model
Step 1 of 1: GTP cyclohydrolase FolE2, gene folE2 (PSPTO_2578), UniProt Q882P7, EC 3.5.4.16
  GTP + H2O = 7,8-dihydroneopterin 3'-triphosphate + formate + H(+) [RHEA:17473]
  Function: Converts GTP to 7,8-dihydroneopterin triphosphate.
  Evidence for the pathway: by sequence model

Pathway: 7,8-dihydroneopterin triphosphate biosynthesis (cofactor biosynthesis) in Pseudomonas syringae pv. tomato (strain ATCC BAA-871 / DC3000).
